Pathway figure: Nutritional immunity response in Pseudomonas aeruginosa
Paper: Small RNAs as Fundamental Players in the Transference of Information During Bacterial Infectious Diseases. Juan José González Plaza. Front Mol Biosci. 2020;7:101. PMC7308464, F5

Caption: Nutritional immunity response in Pseudomonas aeruginosa. (A) Excess of extracellular iron is bound to Fur protein that inhibits transcription of PrrF1 and PrrF2. (B) PrrF1 and PrfF2 bind to the SD site by mediation of Hfq and block the translation of antR. (C) AntR has a positive effect over anthranilate degradation genes. Another sRNA, PhrS, allows the transcription of pqsR. (D) PqsR is an important regulator, which together with RhlR and LasR have key regulatory effects over genes belonging to the anthranilate degradation pathway (shown in panel C). CyM, Cytoplasmic membrane, OuM, Outer membrane; PG, peptidoglycan. Black thick arrows indicate flow of a biological process, e.g., protein translation. Green thick arrows indicate activation (equal for green thick dashed lines). Red thick arrows with flat cap indicate inhibition (equal for red thick dashed lines). References: ; ; ; .
